MIBiG BGC0001999: gramibactin

Organism: Paraburkholderia graminis C4D1M (NCBI taxon 396598)
Biosynthetic class: NRPS, Type I
Locus: NZ_ABLD01000016.1, positions 101206-144574
Annotation: completeness unknown, quality questionable.

Compounds
- gramibactin: C32H54N10O16, 834.3719 Da; class Lipopeptide, Macrocyclic; moieties diazeniumdiolate; SMILES O=C(N[C@H]([C@H](C(O)=O)O[H])C(N[C@@H]([C@@H](C)OC([C@H](NC(CN1)=O)CCC/[N+]([O-])=N/O)=O)C(N[C@H]([C@H](O)C)C(N[C@H](CCC/[N+]([O-])=N/O)C1=O)=O)=O)=O)CCCCCCC; bioactivity: siderophore; structure evidence: NMR [doi:10.1038/s41589-018-0101-9]

Genes, in cluster order
- BGRAMDRAFT_RS22615 (WP_006051162.1; 423 aa, - strand): MFS transporter. predicted role: transport
- BGRAMDRAFT_RS22620 (WP_157140642.1; 700 aa, + strand): TonB-dependent siderophore receptor. predicted role: transport
- fhuB (BGRAMDRAFT_RS22625, WP_006051164.1; 663 aa, - strand): Fe(3+)-hydroxamate ABC transporter permease FhuB. predicted role: transport
- BGRAMDRAFT_RS22630 (WP_006051165.1; 322 aa, - strand): ABC transporter substrate-binding protein. predicted role: transport
- BGRAMDRAFT_RS22635 (WP_232292336.1; 714 aa, - strand): TonB-dependent siderophore receptor. predicted role: transport
- BGRAMDRAFT_RS22640 (1266 aa, - strand): amino acid adenylation domain-containing protein. predicted role: biosynthetic; domain order Condensation_LCL - AMP-binding - PCP
- BGRAMDRAFT_RS22645 (WP_006051170.1; 5574 aa, - strand): non-ribosomal peptide synthetase. predicted role: biosynthetic; domain order AMP-binding - PCP - Condensation_DCL - AMP-binding - PCP - Condensation_LCL - AMP-binding - PCP - Condensation_DCL - AMP-binding - PCP - Epimerization - TIGR01720 - Condensation_DCL - AMP-binding - PCP
- BGRAMDRAFT_RS22650 (WP_006051172.1; 1197 aa, - strand): condensation domain-containing protein. predicted role: biosynthetic; domain order CAL_domain - PCP - Condensation_LCL
- BGRAMDRAFT_RS22655 (WP_006051173.1; 274 aa, - strand): ATP-binding cassette domain-containing protein. predicted role: transport
- BGRAMDRAFT_RS22660 (WP_006051174.1; 548 aa, - strand): cyclic peptide export ABC transporter. predicted role: transport
- BGRAMDRAFT_RS22665 (WP_006051175.1; 294 aa, - strand): YqcI/YcgG family protein. predicted role: biosynthetic; domains GrbE
- BGRAMDRAFT_RS22670 (WP_006051176.1; 478 aa, - strand): hypothetical protein. predicted role: biosynthetic; domains GrbD
- BGRAMDRAFT_RS22675 (WP_006051177.1; 292 aa, - strand): alpha/beta fold hydrolase. predicted role: biosynthetic, additional; domain order Thioesterase
- BGRAMDRAFT_RS22680 (WP_006051178.1; 77 aa, - strand): MbtH family NRPS accessory protein. predicted role: biosynthetic, additional
- BGRAMDRAFT_RS22685 (WP_006051179.1; 207 aa, + strand): nitroreductase. predicted role: biosynthetic, additional; domains PF00881

Assembly line
Modules named Unk have no recorded position, so they may be out of order or listed twice.
Module Unk01 on BGRAMDRAFT_RS22640 (NRPS type1): adenylation selecting graminine [Structure-based inference [PMID 30061716]]
Module Unk02 on BGRAMDRAFT_RS22645 (NRPS type1): adenylation selecting aspartic acid [Structure-based inference; Sequence-based prediction]
Module Unk03 on BGRAMDRAFT_RS22645 (NRPS type1): adenylation selecting threonine [Structure-based inference; Sequence-based prediction]
Module Unk04 on BGRAMDRAFT_RS22645 (NRPS type1): adenylation selecting threonine [Structure-based inference; Sequence-based prediction]
Module Unk05 on BGRAMDRAFT_RS22645 (NRPS type1): adenylation selecting graminine [Structure-based inference [PMID 30061716]]
Module Unk06 on BGRAMDRAFT_RS22645 (NRPS type1): adenylation selecting glycine [Structure-based inference; Sequence-based prediction]

References: doi:10.1038/s41589-018-0101-9, PMID 30061716, doi:10.1002/chem.202003842